Fertilization complex allows sperm-egg recognition during fertilization. (Human)
Organism: Homo sapiens
Type: Gene Ontology causal activity model

Activities:
1. protein-macromolecule adaptor activity, enabled by SPACA6 [PMID 39423812]
   input: IZUMO1 [PMID 39423812]; TMEM81 [PMID 39423812]
   occurs in: plasma membrane (part of spermatocyte) [PMID 39423812]
   part of: sperm-egg recognition [PMID 39423812]
   directly positively regulates (+) step 3 (IZUMO1 receptor ligand activity) [PMID 39423812]
2. protein-macromolecule adaptor activity, enabled by TMEM81 [PMID 39423812]
   input: IZUMO1 [PMID 39423812]; SPACA6 [PMID 39423812]
   occurs in: plasma membrane (part of spermatocyte) [PMID 39423812]
   part of: sperm-egg recognition [PMID 39423812]
   directly positively regulates (+) step 3 (IZUMO1 receptor ligand activity) [PMID 39423812]
3. receptor ligand activity, enabled by IZUMO1 [PMID 30517645]
   input: IZUMO1R [PMID 30517645]
   occurs in: plasma membrane (part of spermatocyte) [PMID 15759005]
   part of: sperm-egg recognition [PMID 39423812]
   directly positively regulates (+) step 4 (IZUMO1R signaling receptor activity) [GO_REF:0000024]
4. signaling receptor activity, enabled by IZUMO1R [PMID 30517645]
   occurs in: plasma membrane (part of oocyte) [PMID 30517645]
   part of: sperm-egg recognition [PMID 30517645]

Gene products: IZUMO1, IZUMO1R, SPACA6, TMEM81